L-cysteine biosynthesis III (from L-homocysteine)
Source: HumanCyc, through Pathway Commons. Organism: Homo sapiens.
Genes (2): CBS, CTH
Small molecules (7): 2-oxobutanoate; L-cystathionine dizwitterion; L-cysteine zwitterion; L-homocysteine zwitterion; L-serine zwitterion; S-adenosyl-L-methionine zwitterion; ammonium
Pathway Commons derived these pairs by rule from the database's reactions. Any PMIDs belong to those reactions, and may not test the pair.

Binary relations derived from the pathway's reactions:
- S-adenosyl-L-methionine zwitterion affects CBS [PMID 681363, 1164439, 19531479].
- CBS catalyses a step that precedes the step catalysed by CTH [PMID 681363, 6456763, 10052942, 10212249, 11524006, 19261609 and 1 more].
- CTH catalyses a step that precedes the step catalysed by CBS [PMID 6456763, 10052942, 10212249, 11524006, 18029544, 19261609 and 2 more].
- L-serine zwitterion is consumed under control of CBS [PMID 681363, 6456763, 10052942, 11524006, 19531479].
- L-cystathionine dizwitterion is consumed under control of CTH [PMID 10212249].
- L-homocysteine zwitterion is consumed under control of CBS [PMID 681363, 19531479].
- Each of L-serine zwitterion, L-homocysteine zwitterion is used to produce L-cystathionine dizwitterion.
- L-cystathionine dizwitterion is used to produce 2-oxobutanoate, L-cysteine zwitterion, ammonium.
- CBS controls production of L-cystathionine dizwitterion [PMID 681363, 19531479].
- CTH controls production of 2-oxobutanoate, ammonium [PMID 6461656, 10212249, 10727430, 15189131, 19261609, 23600844]; L-cysteine zwitterion [PMID 10212249, 19261609].
- L-serine zwitterion reacts with L-homocysteine zwitterion.